Reaction: (S)-2-Hydroxyglutarate + Acceptor <-> 2-Oxoglutarate + Reduced acceptor (SABIO-RK)
KEGG Reaction: R00298
MetaNetX Reaction: MNXR106460

Homo sapiens: 2-hydroxyglutarate dehydrogenase (EC 1.1.99.2).
  Acceptor + (S)-2-Hydroxyglutarate => 2-Oxoglutarate + Reduced acceptor; recombinant; pH 7.1, 30 °C; Km((S)-2-Hydroxyglutarate) 0.0008 M, concentration(Acceptor) 0.0015 M
Also curated for: Homo sapiens EC 1.1.99.2 2-hydroxyglutarate dehydrogenase (PMID 16005139).